A tailoring enzyme of natural product biosynthesis.

Organism: Hypoxylon pulicicidum
Cluster: nodulisporic acid F (MIBiG BGC0001706)
Cofactors: FAD

Reaction 1: cyclization. Cyclization
  CC(C)=CCCC1(C)OC1CC/C(C)=C/CC/C(C)=C/c1c[nH]c2ccccc12 => CC(C)=CCC[C@@]1(C)C2CCC3Cc4c([nH]c5ccccc45)[C@]3(C)[C@@]2(C)CC[C@@H]1O (Emindole SB formation) [intermediate]
  reaction SMARTS: [#6:1](-[#6:2]-[#6:3]-[#6:4](=[#6:13]-[#6:12]1:[#6:16]2:[#6:17]:[#6:18]:[#6:19]:[#6:20]:[#6:15]:2:[#7:14]:[#6:11]:1)-[#6:5])=[#6:6](-[#6:28])-[#6:7]-[#6:8]-[#6:9]1-[#8:29]-[#6:10]-1(-[#6:27])-[#6:21]-[#6:22]-[#6:23]=[#6:24](-[#6:26])-[#6:25]>>[#6:1]12-[#6@:10](/[#6:27])(-[#6:21]-[#6:22]-[#6:23]=[#6:24](-[#6:25])-[#6:26])-[#6@@:9](/[#8:29])-[#6:8]-[#6:7]-[#6@:6]-1(/[#6:28])-[#6@@:5]1(\[#6])-[#6:11]3:[#7:14]:[#6:15]4:[#6:20]:[#6:19]:[#6:18]:[#6:17]:[#6:16]:4:[#6:12]:3-[#6:13]-[#6:4]-1-[#6:3]-[#6:2]-2
  evidence: Heterologous expression; doi:10.1021/jacs.7b10909

References: doi:10.1021/jacs.7b10909

The enzyme is NodB, Terpene cyclase (MITE MITE0000200; uniprot A0A2I6PJ07, genpept AUM60064.1).